phylloquinone,hydrogen-donor:oxygen oxidoreductase (2,3-epoxidizing)
KEGG reaction R03510

Equation
Phylloquinone + Reduced acceptor + Oxygen <=> Vitamin K1 epoxide + Acceptor + H2O

Compounds
H2O (C00001, H2O)
Oxygen (C00007, O2)
Acceptor (C00028)
Reduced acceptor (C00030)
Phylloquinone (C02059, C31H46O2)
Vitamin K1 epoxide (C05849, C31H46O3)

Substrate-product pairs
Phylloquinone / Vitamin K1 epoxide (RC01562)

Enzymes
phylloquinone monooxygenase (2,3-epoxidizing) (EC 1.14.99.20)

Comment
see R05144

Cross-references
RHEA: 16748
